2,4-Bis(acetamido)-2,4,6-trideoxy-beta-L-altropyranose (cpd21211) in ModelSEED biochemistry

formula C10H18N2O5, charge 0, mass 246.0; SMILES CC(=O)N[C@@H]1[C@H](O)[C@@H](NC(C)=O)[C@@H](O)O[C@H]1C; InChIKey NRXWTRNYICXMBF-SGZWNVLDSA-N

KEGG C19972; ChEBI 63283

Formed in:
- H2O + UDP-2,4-bis(acetamido)-2,4,6-trideoxy-beta-L-altropyranose => UDP + H+ + 2,4-Bis(acetamido)-2,4,6-trideoxy-beta-L-altropyranose (rxn16675, EC 3.6.1.57)
Consumed in:
- H2O + Phosphoenolpyruvate + 2,4-Bis(acetamido)-2,4,6-trideoxy-beta-L-altropyranose => Phosphate + Pseudaminic acid (rxn16682, EC 2.5.1.97)